Ortholog: transcription factor SPT20 homolog
KEGG ortholog K21245
Symbol: SUPT20H

## Pathways
  Autophagy - animal (map04140)

## Functional classification
  KEGG Orthology (KO) > Brite Hierarchies > Protein families: genetic information processing > Chromosome and associated proteins
  Chromosome and associated proteins > Eukaryotic type > Histone modification proteins > HAT complexes > SAGA complex

## Genes in model organisms
  Homo sapiens (human): SUPT20HL1, SUPT20HL2, SUPT20H
  Mus musculus (house mouse): Supt20
  Drosophila melanogaster (fruit fly): Spt20
  Rattus norvegicus (rat): Supt20h
  Danio rerio (zebrafish): supt20h

## References
  Schmidt U et al. Identification of a novel gene on chromosome 13 between BRCA-2 and RB-1. Prostate 47:91-101 (2001) doi:10.1002/pros.1051
  Webber JL and Tooze SA. Coordinated regulation of autophagy by p38alpha MAPK through mAtg9 and p38IP. EMBO J 29:27-40 (2010) doi:10.1038/emboj.2009.321
